Proposed signaling pathway for PCB detoxification in vivo
Green tea diet decreases PCB 126-induced oxidative stress in mice by upregulating antioxidant enzymes. Bradley J Newsome, et al. J Nutr Biochem. ;25(2):126-135. PMC3946959, Fig. 1

Proposed signaling pathway for PCB detoxification in vivo. PCB 126, an AHR ligand and activator of NRF2, causes CYP1A1 upregulation, which leads to superoxide production. Green tea extract (GTE) diet supplementation effectively upregulates redox-related enzymes in the presence of PCB 126 which allows for a more efficient antioxidant response to environmental insult.

Candidate Homo sapiens genes, from OCR of the figure and alias matching: GSR, AHR, CYP1A1, PRX
